CHIP in the modulation of EMT in CRC
CHIP functions as an oncogene by promoting colorectal cancer metastasis via activation of MAPK and AKT signaling and suppression of E-cadherin. Jingjing Xu, et al. J Transl Med. 2018;16:169. PMC6008917, F6

Schematic representation of CHIP in the modulation of EMT in CRC. CHIP activated the MAPK and AKT signaling pathway, which resulted in the inactivation of GSK-3β by phosphorylation at ser9. Consequently, the GSK-3β inactivation upregulated Slug and resulted in the decreased expression of E-cadherin by transcriptional repression

Possible Mus musculus genes, matched automatically to the figure's text: Gsk3b, Cdh1, Apk
